Text mining of the figure suggests these Homo sapiens genes: STS, MT-CYB, AN, CYP19A1

Caption: Overview of the human androgen biosynthesis pathways. Pregnenolone (PREG), produced by the side-chain cleavage of cholesterol, is the common precursor of all androgen biosynthesis pathways. The classical pathways, proceeding parallel for ∆5- and ∆4-precursors, lead to the formation of testosterone (T), which can be converted to dihydrotestosterone (DHT). The alternate 5α-dione pathway and ‘backdoor’ pathway directly synthesise DHT by-passing T. The 11-oxygenated androgen pathway converts androstenedione (A4) to 11β-hydroxyandrostenedione (11OHA4) by adrenal 11β-hydroxylase (CYP11B1) activity, generating the active androgens 11-keto-testosterone (11KT) and 11-keto-dihydrotestosterone (11KDHT). CYP17A1 capable of both 17α-hydroxylase and 17,20-lyase activity. All androgen receptor-transactivating androgens (T, DHT, 11KT and 11KDHT) are highlighted in bold and white boxes. Enzymes upregulated in PCOS contributing to local and systemic androgen excess (steroid 5α-reductase, 5αRed; 17β-hydroxysteroid dehydrogenase, 17βHSD) are highlighted in bold. Impaired activity of sulfotransferase 2A1 (SULT, underlined) due to mutations of the co-factor synthesising PAPS synthase 2 leads to a PCOS-like phenotype. Androstenedione and T can be converted to the oestrogens estrone (E1) and estradiol (E2), respectively, by aromatase (CYP19A1), whose activity possibly enhances androgen deficiency in obese men. Steroid abbreviations: 3α-diol, 5α-androstanediol; 5α-dione, 5α-androstanedione; 5-diol, androstene-diol; 11KA4, 11-keto-androstenedione; 11OHDHT, 11β-hydroxytestosterone; 17OH-AlloP, 17-hydroxyallopregnanolone; 17OH-DHP, 17-hydroxydihydroprogesterone; 17OH-PREG, 17-hydroxypregnenolone; 17OH-PROG, 17-hydroxyprogesterone; AlloP, allopregnanolone; An, androsterone; DHEA, dehydroepiandrosterone; DHEAS, dehydroepiandrosterone sulfate; DHP, 5α-dihydroprogestrone; PROG, progesterone. Enzyme abbreviations: STS, steroid sulfatase; 3β-HSD, 3β-hydroxysteroid dehydrogenase/∆4–5 isomerase; 11βHSD2, 11β-hydroxysteroid dehydrogenase type 2; cytb5, cytochrome b5.
Paper: MECHANISMS IN ENDOCRINOLOGY: The sexually dimorphic role of androgens in human metabolic disease. Lina Schiffer, et al. Eur J Endocrinol. 2017 Sep;177(3):R125-R143. PMC5510573, Figure 2
Pathway figure: Overview of the human androgen biosynthesis pathways
